Propanal
KEGG compound C00479
Also called: Propionaldehyde

## Properties
- Formula: C3H6O
- Exact mass: 58.0419
- Mol weight: 58.08

## Reactions
- 2 Propanal <=> 4-Hydroxyhexan-3-one (R00038, EC 4.1.2.35)
- Propane-1,2-diol <=> Propanal + H2O (R02376, EC 4.2.1.28)
- Propane-1-ol + NAD+ <=> Propanal + NADH + H+ (R02377, EC 1.1.1.202)
- Propanal + Pyruvate <=> 4-Hydroxy-2-oxohexanoic acid (R05298, EC 4.1.3.43)
- Propanal + NAD+ + CoA <=> Propanoyl-CoA + NADH + H+ (R09097, EC 1.2.1.87)

## Pathways
- Xylene degradation (map00622)
- Propanoate metabolism (map00640)
- Steroid degradation (map00984)
- Metabolic pathways (map01100)
- Microbial metabolism in diverse environments (map01120)
- Degradation of aromatic compounds (map01220)

## Modules
- Catechol meta-cleavage, catechol => acetyl-CoA / 4-methylcatechol => propanoyl-CoA (M00569)

## Cross-references
- CAS: 123-38-6
- PubChem: 3762
- ChEBI: 17153
- PDB-CCD: CBG[PDBj]
- NIKKAJI: J2.497J
